Relations of Homo sapiens TPI1 in Comparative Toxicogenomics Database, through Pathway Commons
This database curates links between chemicals and genes. Its gene-to-gene pairs are inferred by rule, often only because both genes are linked to the same chemical, so the cited papers may not show a direct effect.

TPI1 has its expression controlled by FGF2 [PMID 37664457]; IL15 [PMID 27129235]; NOG [PMID 27188386].
TPI1 has its state changed by ABCC1 [PMID 12018890, 23052202, 26598702]; ALDH2 [PMID 19374891, 25263579]; APP [PMID 17964426, 19374891]; AQP7 [PMID 11972053, 32406909]; AQP9 [PMID 11972053, 15336539, 16968895, 19100828, 19341753, 23563754 and 3 more]; AS3MT [PMID 28537708, 32406909]; BGN [PMID 19374891, 35234341]; CA1 [PMID 14534351, 23720494]; CDK2 [PMID 20149834]; CP [PMID 12572680, 19374891]; CSF3 [PMID 22940758, 26598702]; CTSL [PMID 23968587, 32406909]; EGF [PMID 1502195, 14534351]; FLOT1 [PMID 22669515, 25895662]; FLOT2 [PMID 22669515, 25895662]; GSTO1 [PMID 16930657, 32406909]; HSPA1B [PMID 14534351, 16513158]; IFNA1 [PMID 14534351, 16005709]; IFNA13 [PMID 14534351, 16005709]; IFNG [PMID 14534351, 19306086]; IL1A [PMID 1502195, 9278552, 14534351]; IL1B [PMID 1502195, 14534351]; IL6 [PMID 14534351, 16513158, 20471814, 21333594]; LEP [PMID 10965932, 14534351]; MCOLN1 [PMID 14534351, 20864526].
TPI1 has its state changed by MIR182 [PMID 14534351, 22045813]; MIR183 [PMID 14534351, 22045813]; MIR96 [PMID 14534351, 22045813]; NBDY [PMID 14534351, 23720494]; NGB [PMID 14534351, 19154338]; OGA; OTUB1 [PMID 19374891, 35234341]; PNP [PMID 12928150, 19248796, 32406909]; PPCDC [PMID 14534351, 23720494]; PSEN1 [PMID 14534351, 21239495]; SLC11A2 [PMID 14534351, 19306086]; SLC2A1 [PMID 17064664, 26598702]; SLC30A1 [PMID 14534351, 18615482]; SLC30A2 [PMID 14534351, 17065149, 17126599, 17349999, 19494234, 19496757]; SLC30A3 [PMID 14534351, 17349999]; SLC30A5 [PMID 14534351, 17234632]; SLC30A8 [PMID 14534351, 16984975]; SLC39A1 [PMID 11301334, 12888280, 14525987, 14534351, 15322118, 17126599 and 1 more]; SLC39A4 [PMID 12801924, 14534351, 14709598, 15322118, 17126599, 17202136]; SLC39A6 [PMID 12839489, 14534351, 17126599, 18272141]; SLC39A8 [PMID 14534351, 18390834]; SLC7A11 [PMID 19374891, 35234341]; SLCO1B1 [PMID 16479312, 32406909]; TNF [PMID 7532385, 14534351, 16513158, 19306086]; TRPM7 [PMID 14534351, 30770447].
TPI1 has its state changed by TRPV5 [PMID 14534351, 23968883]; TRPV6 [PMID 14534351, 21146870].
TPI1 is affected by 17beta-estradiol [PMID 20823114]; 2,3,7,8-tetrachlorodibenzodioxine [PMID 23152189, 32109520, 33387578]; 4-hydroxynon-2-enal; 5-fluorouracil [PMID 16510598]; Arsenic Trioxide [PMID 26598702]; CH-223191 [PMID 23152189]; Enterolactone [PMID 19167446]; FR900359 [PMID 37730182]; Resveratrol [PMID 23724044]; Selenium [PMID 19244175]; Vitamin E [PMID 19244175]; Yessotoxin [PMID 30679557]; Zinc deficiency; acrolein [PMID 32699268, 32845096]; all-trans-retinoic acid [PMID 23724009, 33167477]; alpha-naphthoflavone [PMID 23152189]; alpha-pinene [PMID 32699268]; aristolochic acid A [PMID 33212167]; arsenite(3-) [PMID 32406909]; artenimol; azaspiracid [PMID 28939011]; benzo[a]pyrene [PMID 27901495]; bisphenol A [PMID 25181051, 30903817, 32145629, 35999755, 37567409, 37664457]; bortezomib [PMID 20977926]; bucladesine [PMID 20823114].
TPI1 is affected by bufalin [PMID 23091618]; cadmium atom [PMID 35301059]; cadmium dichloride [PMID 24419708, 24527689]; caffeine [PMID 35688186]; capsaicin [PMID 19891501]; carbamazepine [PMID 25979313]; chloropicrin [PMID 26352163, 28476498]; cisplatin [PMID 21924258, 27594783]; copper(II) sulfate [PMID 19549813]; coumestrol [PMID 19167446]; cyclosporin A [PMID 20106945, 25562108, 27989131]; deguelin [PMID 33512557]; dinophysistoxin 1 [PMID 28939011]; dioxygen [PMID 27129235]; dipotassium bis[mu-tartrato(4-)]diantimonate(2-) trihydrate [PMID 28713220]; dorsomorphin [PMID 27188386]; doxorubicin [PMID 29803840]; enzyme inhibitor [PMID 23301498]; ethanol [PMID 20621659, 23702218, 28986285]; etoposide [PMID 20149834]; hydralazine [PMID 17183730]; ibuprofen [PMID 18351690]; ivermectin [PMID 32959892]; medroxyprogesterone acetate [PMID 20823114]; methotrexate [PMID 24736981].
TPI1 is affected by methylisothiazolinone [PMID 31629900]; methylmercury chloride [PMID 28001369]; niclosamide [PMID 22576131]; olomoucine [PMID 20149834]; ouabain [PMID 17268060]; ozone [PMID 32699268, 32845096]; quartz [PMID 27917503]; quercetin [PMID 14750173, 17292933]; retinoid [PMID 28886987]; silicon dioxide [PMID 25895662, 27917503]; sodium arsenite [PMID 15899475, 21925251, 28713220, 34032870]; thapsigargin [PMID 22378314]; thifluzamide [PMID 33512557]; thimerosal [PMID 27188386]; torkinib [PMID 30679557]; tunicamycin [PMID 22378314]; valproic acid [PMID 15901671, 17183730, 17963808, 23179753, 25979313, 26272509 and 2 more]; volatile organic compound [PMID 32699268].
TPI1 is in a complex with G3BP1.